Organism: Curvularia sp. IFB-Z10
Core enzymes: HR-PKS

Genes, in cluster order
- cuaD (QHD56303.1): FAD-dependent monooxygenase CuaD
- cuaC (QHD56302.1): short-chain dehydrogenase/reductase CuaC
- cuaE (QHD56304.1): major facilitator superfamily transporter CuaE
- cuaB (QHD56301.1): PLP-containing enzyme CuaB
- cuaA (QHD56300.1): polyketide synthase CuaA
- cuaF (QHD56305.1): transcription factor CuaF

References: PMID 31882449, doi:10.1073/pnas.1914777117

The cluster makes curvulamine (FunBGCs FBGC00582).